Regulon: IclR regulon
Species: Proteus mirabilis HI4320
Database: RegPrecise 3
Biological process: Glyoxylate bypass
Effector: Pyruvate; Glyoxylate
Regulator family: IclR
Regulator locus tag: PMI2759
Regulog: IclR - Enterobacteriales
Regulator type: Transcription factor
Regulation mode: repressor
Size: 3 genes in 1 operons
Method: comparative genomics reconstruction; positions are relative to the first gene's start codon

Regulated operons:
- aceB-aceA-aceK. Site: AAAATGGAATTCATTTTTGATTTT at -80 (score 7.6). Genes: aceB (PMI2764): malate synthase A; aceA (PMI2763): isocitrate lyase; aceK (PMI2762): bifunctional isocitrate dehydrogenase kinase/phosphatase protein.
